Protein lipoylation via endogenous pathway in Sphingopyxis alaskensis (strain DSM 13593 / LMG 18877 / RB2256) (Sphingomonas alaskensis)

Class: Protein modification

Sub-pathway: protein N(6)-(lipoyl)lysine from octanoyl-[acyl-carrier-protein]
Step 1 of 2: Octanoyltransferase, gene lipB (Sala_1350), UniProt Q1GTF8, EC 2.3.1.181
  octanoyl-[ACP] + L-lysyl-[protein] = N(6)-octanoyl-L-lysyl-[protein] + holo-[ACP] + H(+) [RHEA:17665]
  Location: Cytoplasm
  Function: Catalyzes the transfer of endogenously produced octanoic acid from octanoyl-acyl-carrier-protein onto the lipoyl domains of lipoate-dependent enzymes. Lipoyl-ACP can also act as a substrate although octanoyl-ACP is likely to be the physiological substrate.
  Evidence for the pathway: by sequence model
Step 2 of 2: Lipoyl synthase, gene lipA (Sala_1281), UniProt Q1GTM7, EC 2.8.1.8
  [[Fe-S] cluster scaffold protein carrying a second [4Fe-4S](2+) cluster] + N(6)-octanoyl-L-lysyl-[protein] + 2 oxidized [2Fe-2S]-[ferredoxin] + 2 S-adenosyl-L-methionine + 4 H(+) = [[Fe-S] cluster scaffold protein] + N(6)-[(R)-dihydrolipoyl]-L-lysyl-[protein] + 4 Fe(3+) + 2 hydrogen sulfide + 2 5'-deoxyadenosine + 2 L-methionine + 2 reduced [2Fe-2S]-[ferredoxin] [RHEA:16585]
  Cofactors: [4Fe-4S] cluster
  Location: Cytoplasm
  Function: Catalyzes the radical-mediated insertion of two sulfur atoms into the C-6 and C-8 positions of the octanoyl moiety bound to the lipoyl domains of lipoate-dependent enzymes, thereby converting the octanoylated domains into lipoylated derivatives.
  Evidence for the pathway: by sequence model
